Organism: Escherichia coli K-12 MG1655
Source: ECMDB

Reactions of these enzymes among the pathway's metabolites
1. L-Serine => Water + Hydrogen Ion + 2-Aminoacrylic acid; enzyme: L-serine dehydratase 2 (sdaB)
2. L-Serine => Ammonium + Pyruvic acid (PMID 21988831); enzyme: L-serine dehydratase 2 (sdaB)

Proteins
D-serine/D-alanine/glycine transporter (cycA, Z5819, P0AAE1); L-serine dehydratase 2 (sdaB, b2797, P30744)

Metabolites
2-Aminoacrylic acid; 2-Iminopropanoate; Ammonium; D-Serine; Hydrogen ion; L-Serine; Pyruvic acid; Water

Pathway: D-serine degradation (PW002101)